TFIID subcomplex

Organism: Homo sapiens

Subunits:
Transcription initiation factor TFIID subunit 12 (TAF12, UniProt Q16514). TAFs are components of the transcription factor IID (TFIID) complex, PCAF histone acetylase complex and TBP-free TAFII complex (TFTC). TAFs components-TIIFD are essential for mediating regulation of RNA polymerase transcription.
Transcription initiation factor TFIID subunit 4 (TAF4, UniProt O00268). Makes part of TFIID is a multimeric protein complex that plays a central role in mediating promoter responses to various activators and repressors. Potentiates transcriptional activation by the AF-2S of the retinoic acid, vitamin D3 and thyroid hormone
Transcription initiation factor TFIID subunit 5 (TAF5, UniProt Q15542). TAFs are components of the transcription factor IID (TFIID) complex, PCAF histone acetylase complex and TBP-free TAFII complex (TFTC). TAFs components-TIIFD are essential for mediating regulation of RNA polymerase transcription. TAF5/TAFII100 interacts strongly with the histone H4-related TAF6/TAFII80 and the histone H3-related TAF9/TAFII31, as well as a stable complex comprised of both TAF5/TAFII80 and TAF6/TAFII31. Apparently weaker interactions of TAF5/TAFII100 with TBP, TAF1/TAFII250, TAF11/TAFII28, and TAF12/TAFII20, but not TAF7/TAFII55, also have been observed.
Transcription initiation factor TFIID subunit 6 (TAF6, UniProt P49848). TAFs are components of the transcription factor IID (TFIID) complex, PCAF histone acetylase complex and TBP-free TAFII complex (TFTC). TIIFD is multimeric protein complex that plays a central role in mediating promoter responses to various activators and repressors.
Transcription initiation factor TFIID subunit 9 (TAF9, UniProt Q16594). Essential for cell viability. TAF9 and TAF9B are involved in transcriptional activation as well as repression of distinct but overlapping sets of genes. May have a role in gene regulation associated with apoptosis. TAFs are components of the transcription factor IID (TFIID) complex, the TBP-free TAFII complex (TFTC), the PCAF histone acetylase complex and the STAGA transcription coactivator-HAT complex. TFIID or TFTC are essential for the regulation of RNA polymerase II-mediated transcription.